Molecular pathways and therapeutic targets for beta cell unfolded protein response (UPR)-mediated apoptosis and senescence in type 1 diabetes (T1D)
Beta Cell Therapies for Preventing Type 1 Diabetes: From Bench to Bedside. Gabriel Brawerman, et al. Biomolecules. 2020 Dec;10(12):1681. PMC7765619, F1

Molecular pathways and therapeutic targets for beta cell unfolded protein response (UPR)-mediated apoptosis and senescence in type 1 diabetes (T1D). (A) Beta cell apoptosis in T1D results from persistent endoplasmic reticulum (ER) stress that leads to activation of UPR master regulators IRE1α, PERK and ATF6. IRE1α mediates its functions through its RNAse and kinase activities that are potentiated by the Abelson tyrosine-protein kinase (ABLs). The balance of each UPR regulator dictates the outcome on beta cell fate. Unrelieved ER stress signals through IRE1α and PERK and shifts the pathway towards a terminal UPR and apoptosis mediated by thioredoxin interacting protein (TXNIP), whereas ATF6 is the major mediator of adaptive UPR leading to beta cell survival. Clinical trials in new onset adult T1D patients have used Verapamil, Imatinib or tauroursodeoxycholic acid (TUDCA) to attenuate terminal UPR and apoptosis and/or enhance adaptive UPR to delay the decline in residual beta cell function. (B) Beta cell senescence in T1D may be initiated by unresolved DNA damage (although the precise triggers of DNA damage remain unknown). A persistent DNA damage response (DDR) in beta cells is indicated by gH2A.X which is mediated by ATM. DNA damaged beta cells show activation of cyclin-dependent kinase inhibitors p21 and p16, which enforce a senescent growth arrest. Senescent beta cells upregulate the antiapoptotic protein Bcl-2 and develop a senescence-associated secretory phenotype (SASP). Small molecule inhibitors including senolytic compounds targeting Bcl-2 (ABT-199, ABT-737) or suppressing SASP at the level of gene expression (iBET-762) mitigate the deleterious effects of accumulated senescent beta cells in NOD mice and prevent T1D. These drugs have not been tested in clinical trials for T1D. The white circles and the β symbol indicate the nucleus, while the purple structure is the ER and black dots indicate insulin granules.
